Soularubinone
KEGG compound C08784

Properties:
Formula: C25H34O10
Exact mass: 494.2152
Mol weight: 494.53

Classification:
Phytochemical compounds > Terpenoids > Triterpenoids (C30) > Dammarenes

Cross-references:
CAS: 74156-49-3
PubChem: 10977
KNApSAcK: C00003732
NIKKAJI: J1.650.841A
